Dexamethasone (part 37 of 41)
Homo sapiens, Comparative Toxicogenomics Database, MeSH D003907

- [Dexamethasone co-treated with ascorbate-2-phosphate co-treated with beta-glycerophosphoric acid] results in increased alkaline phosphatase activity, in Dental Pulp, Mesenchymal Stem Cells, Cells, Cultured (PMID 23111315)
- [[Dexamethasone co-treated with ascorbate-2-phosphate co-treated with beta-glycerophosphoric acid] results in increased osteoblast differentiation] which results in increased alkaline phosphatase activity, in Dental Pulp, Mesenchymal Stem Cells, Cells, Cultured (PMID 23111315)
- [[Dexamethasone co-treated with beta-glycerophosphoric acid co-treated with Ascorbic Acid] results in increased ossification] which results in increased alkaline phosphatase activity, in Bone and Bones, Mesenchymal Stem Cells, Cells, Cultured (PMID 34020675)
- [[Dexamethasone co-treated with beta-glycerophosphoric acid] results in increased osteoblast differentiation] which results in increased alkaline phosphatase activity, in Mesenchymal Stem Cells, Cells, Cultured (PMID 28975700)
- Dexamethasone results in decreased alkaline phosphatase activity, in Bone and Bones, Cell Line, Tumor (PMID 8745575)
- dorsomorphin inhibits the reaction [[Dexamethasone co-treated with ascorbate-2-phosphate co-treated with beta-glycerophosphoric acid] results in increased alkaline phosphatase activity], in Dental Pulp, Mesenchymal Stem Cells, Cells, Cultured (PMID 23111315)
- dorsomorphin inhibits the reaction [[[Dexamethasone co-treated with ascorbate-2-phosphate co-treated with beta-glycerophosphoric acid] results in increased osteoblast differentiation] which results in increased alkaline phosphatase activity], in Dental Pulp, Mesenchymal Stem Cells, Cells, Cultured (PMID 23111315)
- [Hydroxychloroquine co-treated with Simvastatin] inhibits the reaction [[[Dexamethasone co-treated with beta-glycerophosphoric acid] results in increased osteoblast differentiation] which results in increased alkaline phosphatase activity], in Mesenchymal Stem Cells, Cells, Cultured (PMID 28975700)
- Hydroxychloroquine inhibits the reaction [[[Dexamethasone co-treated with beta-glycerophosphoric acid] results in increased osteoblast differentiation] which results in increased alkaline phosphatase activity], in Mesenchymal Stem Cells, Cells, Cultured (PMID 28975700)
- MAP1LC3B protein affects the reaction [[Dexamethasone co-treated with ascorbate-2-phosphate co-treated with beta-glycerophosphoric acid] results in increased alkaline phosphatase activity], in Dental Pulp, Mesenchymal Stem Cells, Cells, Cultured (PMID 23111315)
- MAP1LC3B protein affects the reaction [[[Dexamethasone co-treated with ascorbate-2-phosphate co-treated with beta-glycerophosphoric acid] results in increased osteoblast differentiation] which results in increased alkaline phosphatase activity], in Dental Pulp, Mesenchymal Stem Cells, Cells, Cultured (PMID 23111315)
- MTOR protein affects the reaction [[Dexamethasone co-treated with ascorbate-2-phosphate co-treated with beta-glycerophosphoric acid] results in increased alkaline phosphatase activity], in Dental Pulp, Mesenchymal Stem Cells, Cells, Cultured (PMID 23111315)
- MTOR protein affects the reaction [[[Dexamethasone co-treated with ascorbate-2-phosphate co-treated with beta-glycerophosphoric acid] results in increased osteoblast differentiation] which results in increased alkaline phosphatase activity], in Dental Pulp, Mesenchymal Stem Cells, Cells, Cultured (PMID 23111315)
- neohesperidin promotes the reaction [[[Dexamethasone co-treated with beta-glycerophosphoric acid co-treated with Ascorbic Acid] results in increased ossification] which results in increased alkaline phosphatase activity], in Bone and Bones, Mesenchymal Stem Cells, Cells, Cultured (PMID 34020675)
- [Rutin co-treated with Dexamethasone co-treated with ascorbate-2-phosphate co-treated with beta-glycerophosphoric acid] results in increased alkaline phosphatase activity, in Dental Pulp, Stem Cells, Cells, Cultured (PMID 34562440)
- Simvastatin inhibits the reaction [[[Dexamethasone co-treated with beta-glycerophosphoric acid] results in increased osteoblast differentiation] which results in increased alkaline phosphatase activity], in Mesenchymal Stem Cells, Cells, Cultured (PMID 28975700)
- Sirolimus inhibits the reaction [[Dexamethasone co-treated with ascorbate-2-phosphate co-treated with beta-glycerophosphoric acid] results in increased alkaline phosphatase activity], in Dental Pulp, Mesenchymal Stem Cells, Cells, Cultured (PMID 23111315)
- Sirolimus inhibits the reaction [[[Dexamethasone co-treated with ascorbate-2-phosphate co-treated with beta-glycerophosphoric acid] results in increased osteoblast differentiation] which results in increased alkaline phosphatase activity], in Dental Pulp, Mesenchymal Stem Cells, Cells, Cultured (PMID 23111315)
- Dexamethasone inhibits the reaction [Cycloheximide results in increased apoptotic DNA fragmentation], in Stomach, Cell Line, Tumor (PMID 9326359)
- Dexamethasone inhibits the reaction [Dactinomycin results in increased apoptotic DNA fragmentation], in Stomach, Cell Line, Tumor (PMID 9326359)
- Dexamethasone inhibits the reaction [Dichlororibofuranosylbenzimidazole results in increased apoptotic DNA fragmentation], in Stomach, Cell Line, Tumor (PMID 9326359)
- Dexamethasone inhibits the reaction [Hydrogen Peroxide results in increased apoptotic DNA fragmentation], in Nasal Mucosa, Cells, Cultured (PMID 19070971)
- Dexamethasone results in increased apoptotic DNA fragmentation, in Nasal Mucosa, Cells, Cultured (PMID 19070971)
- Dexamethasone results in increased apoptotic DNA fragmentation, in T-Lymphocytes, Cells, Cultured (PMID 10331302)
- Dexamethasone results in increased apoptotic DNA fragmentation, in Bone Marrow Cells, Cell Line, Tumor (PMID 21244764)
- Mifepristone inhibits the reaction [Dexamethasone inhibits the reaction [Dactinomycin results in increased apoptotic DNA fragmentation]], in Stomach, Cell Line, Tumor (PMID 9326359)
- Mifepristone inhibits the reaction [Dexamethasone results in increased apoptotic DNA fragmentation], in Bone Marrow Cells, Cell Line, Tumor (PMID 21244764)
- Nicotine inhibits the reaction [[TNF protein co-treated with Dexamethasone] results in increased apoptotic DNA fragmentation], in Heart, Arteries, Endothelial Cells, Cells, Cultured (PMID 12400870)
- [TNF protein co-treated with Dexamethasone] results in increased apoptotic DNA fragmentation, in Heart, Arteries, Endothelial Cells, Cells, Cultured (PMID 12400870)
- Tubocurarine inhibits the reaction [Nicotine inhibits the reaction [[TNF protein co-treated with Dexamethasone] results in increased apoptotic DNA fragmentation]], in Heart, Arteries, Endothelial Cells, Cells, Cultured (PMID 12400870)
- 8-((4-chlorophenyl)thio)cyclic-3',5'-AMP promotes the reaction [Dexamethasone results in increased apoptotic process], in T-Lymphocytes, Cell Line, Tumor (PMID 14996839)
- [afuresertib co-treated with pomalidomide co-treated with Dexamethasone] results in increased apoptotic process, in Blood, Cell Line, Tumor (PMID 29928335)
- Albuterol inhibits the reaction [Dexamethasone results in increased apoptotic process], in Lung, Epithelial Cells, Cells, Cultured (PMID 12730077)
- Aminophylline promotes the reaction [Dexamethasone results in increased apoptotic process], in HL-60 Cells (PMID 16462032)
- BCL2 inhibits the reaction [Dexamethasone results in increased apoptotic process], in T-Lymphocytes, Cell Line, Tumor (PMID 16445836)
- BCL2L1 affects the reaction [Dexamethasone inhibits the reaction [TNFSF10 protein results in increased apoptotic process]], in Thymus Gland, Tumor Cells, Cultured (PMID 17070682)
- BCL2 protein inhibits the reaction [Dexamethasone results in increased apoptotic process], in Plasma Cells, Cell Line, Tumor (PMID 16505121)
- Butyrates inhibits the reaction [Dexamethasone results in increased apoptotic process], in T-Lymphocytes, Cell Line, Tumor (PMID 10453071)
- Butyrates promotes the reaction [Dexamethasone results in increased apoptotic process], in T-Lymphocytes, Cell Line, Tumor (PMID 10453071)
- Cycloheximide inhibits the reaction [Dexamethasone results in decreased apoptotic process], in Neuroglia, Cell Line, Tumor (PMID 7540953)
- Dexamethasone affects apoptotic process, in Umbilical Cord, Hematopoietic Stem Cells (PMID 14632786)
- Dexamethasone affects the expression of [TP53 affects apoptotic process], in Cervix Uteri, Cell Line, Tumor (PMID 11677114)
- Dexamethasone inhibits the reaction [Colforsin results in increased apoptotic process], in Granulosa Cells, Cell Line, Transformed (PMID 11756569)
- Dexamethasone inhibits the reaction [Cycloheximide results in increased apoptotic process], in Stomach, Cell Line, Tumor (PMID 9326359)
- Dexamethasone inhibits the reaction [Dactinomycin results in increased apoptotic process], in Stomach, Cell Line, Tumor (PMID 9326359)
- Dexamethasone inhibits the reaction [Dichlororibofuranosylbenzimidazole results in increased apoptotic process], in Stomach, Cell Line, Tumor (PMID 9326359)
- Dexamethasone inhibits the reaction [[FAS protein co-treated with IFNG protein] results in increased apoptotic process], in Pulmonary Alveoli, Epithelial Cells, Cell Line (PMID 9374718)
- Dexamethasone inhibits the reaction [FAS protein results in increased apoptotic process], in Keratinocytes, Cells, Cultured (PMID 11692113)
- Dexamethasone inhibits the reaction [[IFNG protein co-treated with FASLG protein] results in increased apoptotic process], in Keratinocytes, Cells, Cultured (PMID 11692113)
- Dexamethasone inhibits the reaction [IFNG protein results in increased apoptotic process], in Pulmonary Alveoli, Epithelial Cells, Cell Line (PMID 9374718)
- Dexamethasone inhibits the reaction [Reactive Oxygen Species results in increased apoptotic process], in Neutrophils, Cells, Cultured (PMID 12238564)
- Dexamethasone inhibits the reaction [TNF protein results in increased apoptotic process], in Adipocytes (PMID 11397893)
- Dexamethasone inhibits the reaction [TNF protein results in increased apoptotic process], in Breast, Cell Line, Tumor (PMID 11399663)
- Dexamethasone inhibits the reaction [TNFSF10 protein results in increased apoptotic process], in Thymus Gland, Tumor Cells, Cultured (PMID 17070682)
- Dexamethasone promotes the reaction [azaspirane results in increased apoptotic process], in Blood, Cell Line, Tumor (PMID 15705788)
- Dexamethasone promotes the reaction [azaspirane results in increased apoptotic process], in Cells (PMID 15705788)
- Dexamethasone promotes the reaction [Bortezomib results in increased apoptotic process], in B-Lymphocytes (PMID 15343345)
- Dexamethasone promotes the reaction [Lovastatin results in increased apoptotic process], in B-Lymphocytes, Cell Line, Tumor (PMID 12094262)
- Dexamethasone results in decreased apoptotic process, in Neuroglia, Cell Line, Tumor (PMID 7540953)
- Dexamethasone results in decreased apoptotic process, in Neutrophils, Cells, Cultured (PMID 7579413)
- Dexamethasone results in decreased apoptotic process, in Hepatocytes, Cells, Cultured (PMID 11319611)
- Dexamethasone results in decreased apoptotic process, in Cervix Uteri, Cell Line, Tumor (PMID 11677114)
- [Dexamethasone results in decreased expression of FASLG protein] which results in decreased apoptotic process, in Osteoblasts, Cells, Cultured (PMID 9528991)
- Dexamethasone results in increased apoptotic process, in Blood, Lymphocytes (PMID 14633444)
- Dexamethasone results in increased apoptotic process, in Blood, Eosinophils (PMID 14633444)
- Dexamethasone results in increased apoptotic process, in Blood, Neutrophils (PMID 14633444)
- Dexamethasone results in increased apoptotic process, in Lymphoid Tissue, Cell Line, Tumor (PMID 7549842)
- Dexamethasone results in increased apoptotic process, in T-Lymphocytes, Cell Line, Tumor (PMID 10453071, 14996839, 16445836)
- Dexamethasone results in increased apoptotic process, in Plasma Cells, Cell Line, Tumor (PMID 15574755, 16505121)
- Dexamethasone results in increased apoptotic process, in Cell Line, Tumor, Leukocytes (PMID 20067466)
- Dexamethasone results in increased apoptotic process, in Eosinophils, Cells, Cultured (PMID 11012613, 11776405)
- Dexamethasone results in increased apoptotic process, in Granulocyte Precursor Cells, Cell Line, Tumor (PMID 9029185)
- Dexamethasone results in increased apoptotic process, in Plasma Cells, Tumor Cells, Cultured (PMID 9531328)
- Dexamethasone results in increased apoptotic process, in T-Lymphocytes, Cells, Cultured (PMID 10200551, 10331302)
- Dexamethasone results in increased apoptotic process, in Cell Line, Tumor (PMID 12234484)
- Dexamethasone results in increased apoptotic process, in Mucus, Lymphocytes, Cell Line (PMID 15330010)
- Dexamethasone results in increased apoptotic process, in Chondrocytes, Cell Line, Tumor (PMID 15576458)
- Dexamethasone results in increased apoptotic process, in Monocytes, Cells, Cultured (PMID 16164824)
- Dexamethasone results in increased apoptotic process, in Bone Marrow, Mesenchymal Stem Cells (PMID 17690025)
- Dexamethasone results in increased apoptotic process, in Keloid, Fibroblasts, Cells, Cultured (PMID 18437985)
- Dexamethasone results in increased apoptotic process, in Epidermis, Fibroblasts, Cells, Cultured (PMID 18437985)
- Dexamethasone results in increased apoptotic process, in Jurkat Cells (PMID 16462032, 18476001)
- Dexamethasone results in increased apoptotic process, in B-Lymphocytes, Cells, Cultured (PMID 18830898, 21597759)
- Dexamethasone results in increased apoptotic process, in Epithelial Cells (PMID 19005922)
- Dexamethasone results in increased apoptotic process, in Liver, Hep G2 Cells (PMID 19891978)
- Dexamethasone results in increased apoptotic process, in Nose, Epithelial Cells, Cells, Cultured (PMID 21442075)
- Dexamethasone results in increased apoptotic process, in Bone Marrow Cells, Cell Line, Tumor (PMID 21244764)
- Dexamethasone results in increased apoptotic process, in HL-60 Cells (PMID 16462032)
- Dexamethasone results in increased apoptotic process, in Eosinophils (PMID 11040338)
- Dexamethasone results in increased apoptotic process, in Blood, Leukocytes, Mononuclear, Cells, Cultured (PMID 16151648)
- Dexamethasone results in increased apoptotic process, in T-Lymphocytes (PMID 9371682)
- Dexamethasone results in increased apoptotic process, in Epithelial Cells, Cell Line, Transformed (PMID 12730077)
- Dexamethasone results in increased apoptotic process, in Lung, Epithelial Cells, Cells, Cultured (PMID 12730077)
- Dexamethasone results in increased apoptotic process, in Knee Joint, Chondrocytes, Cells, Cultured (PMID 27608943)
- [Dexamethasone results in increased expression of BCL2L1 protein alternative form] which results in decreased apoptotic process, in Stomach, Cell Line, Tumor (PMID 9326359)
- [Dexamethasone results in increased expression of BIRC3 protein] inhibits the reaction [[IFNG protein results in increased expression of CASP1 protein] which results in increased apoptotic process], in Pulmonary Alveoli, Epithelial Cells, Cell Line (PMID 9374718)
- GSTM1 protein inhibits the reaction [Dexamethasone results in increased apoptotic process], in Cell Line, Tumor, Leukocytes (PMID 20067466)
- IFNG protein inhibits the reaction [Dexamethasone results in decreased apoptotic process], in Neuroglia, Cell Line, Tumor (PMID 7540953)
- IGF1 protein inhibits the reaction [Dexamethasone results in increased apoptotic process], in Chondrocytes, Cell Line, Tumor (PMID 15576458)
- IL13 protein inhibits the reaction [Dexamethasone results in increased apoptotic process], in Epithelial Cells (PMID 19005922)
- [IL13 protein results in increased expression of BCL2 protein] inhibits the reaction [Dexamethasone results in increased apoptotic process], in Epithelial Cells (PMID 19005922)
- IL9 protein inhibits the reaction [Dexamethasone results in increased apoptotic process], in Epithelial Cells (PMID 19005922)
- [IL9 protein results in increased expression of BCL2 protein] inhibits the reaction [Dexamethasone results in increased apoptotic process], in Epithelial Cells (PMID 19005922)
- isocoumarin NM-3 promotes the reaction [Dexamethasone results in increased apoptotic process], in Plasma Cells, Cell Line, Tumor (PMID 15574755)
- Mifepristone inhibits the reaction [Dexamethasone inhibits the reaction [Dactinomycin results in increased apoptotic process]], in Stomach, Cell Line, Tumor (PMID 9326359)
- Mifepristone inhibits the reaction [Dexamethasone inhibits the reaction [TNFSF10 protein results in increased apoptotic process]], in Thymus Gland, Tumor Cells, Cultured (PMID 17070682)
- Mifepristone inhibits the reaction [Dexamethasone results in increased apoptotic process], in Bone Marrow Cells, Cell Line, Tumor (PMID 21244764)
- Mifepristone inhibits the reaction [Dexamethasone results in increased apoptotic process], in Eosinophils (PMID 11040338)
- Mycophenolic Acid inhibits the reaction [BCL2 protein inhibits the reaction [Dexamethasone results in increased apoptotic process]], in Plasma Cells, Cell Line, Tumor (PMID 16505121)
- Nicotine inhibits the reaction [[TNF protein co-treated with Dexamethasone] results in increased apoptotic process], in Heart, Arteries, Endothelial Cells, Cells, Cultured (PMID 12400870)
- NR3C1 protein affects the reaction [Dexamethasone results in increased apoptotic process], in Plasma Cells, Cell Line, Tumor (PMID 18515658)
- PTH protein modified form inhibits the reaction [Dexamethasone results in increased apoptotic process], in Knee Joint, Chondrocytes, Cells, Cultured (PMID 27608943)
- SB 203580 promotes the reaction [Dexamethasone results in increased apoptotic process], in Eosinophils, Cells, Cultured (PMID 11012613)
- Tacrolimus promotes the reaction [Dexamethasone results in increased apoptotic process], in T-Lymphocytes (PMID 9371682)
- [TNF protein co-treated with Dexamethasone] results in increased apoptotic process, in Heart, Arteries, Endothelial Cells, Cells, Cultured (PMID 12400870)
- trichostatin A inhibits the reaction [Dexamethasone results in increased apoptotic process], in T-Lymphocytes, Cell Line, Tumor (PMID 10453071)
- Tubocurarine inhibits the reaction [Nicotine inhibits the reaction [[TNF protein co-treated with Dexamethasone] results in increased apoptotic process]], in Heart, Arteries, Endothelial Cells, Cells, Cultured (PMID 12400870)
- Dexamethasone results in increased autophagy, in Lymphocytes, Cell Line, Tumor (PMID 19855186)
- Dexamethasone results in increased autophagy, in Hepatocytes, Cell Line (PMID 33359579)
- [Dexamethasone results in increased autophagy] which results in increased cell death, in Lymphocytes, Cell Line, Tumor (PMID 19855186)
- BMP2 protein promotes the reaction [[Dexamethasone co-treated with Ascorbic Acid co-treated with beta-glycerophosphoric acid] results in increased bone mineralization], in Bone Marrow, Mesenchymal Stem Cells, Cells, Cultured (PMID 30738844)
- [Dexamethasone co-treated with ascorbate-2-phosphate co-treated with beta-glycerophosphoric acid] results in increased bone mineralization, in Dental Pulp, Stem Cells, Cells, Cultured (PMID 34562440)
- [Dexamethasone co-treated with Ascorbic Acid co-treated with beta-glycerophosphoric acid] results in increased bone mineralization, in Bone Marrow, Mesenchymal Stem Cells, Cells, Cultured (PMID 30738844)
- [[Dexamethasone co-treated with beta-glycerophosphoric acid] results in increased osteoblast differentiation] which results in increased bone mineralization, in Mesenchymal Stem Cells, Cells, Cultured (PMID 28975700)
- [Hydroxychloroquine co-treated with Simvastatin] inhibits the reaction [[[Dexamethasone co-treated with beta-glycerophosphoric acid] results in increased osteoblast differentiation] which results in increased bone mineralization], in Mesenchymal Stem Cells, Cells, Cultured (PMID 28975700)
- Hydroxychloroquine inhibits the reaction [[[Dexamethasone co-treated with beta-glycerophosphoric acid] results in increased osteoblast differentiation] which results in increased bone mineralization], in Mesenchymal Stem Cells, Cells, Cultured (PMID 28975700)
- perfluorooctane sulfonic acid inhibits the reaction [[Dexamethasone co-treated with Ascorbic Acid co-treated with beta-glycerophosphoric acid] results in increased bone mineralization], in Bone Marrow, Mesenchymal Stem Cells, Cells, Cultured (PMID 30738844)
- Rutin promotes the reaction [[Dexamethasone co-treated with ascorbate-2-phosphate co-treated with beta-glycerophosphoric acid] results in increased bone mineralization], in Dental Pulp, Stem Cells, Cells, Cultured (PMID 34562440)
- Simvastatin inhibits the reaction [[[Dexamethasone co-treated with beta-glycerophosphoric acid] results in increased osteoblast differentiation] which results in increased bone mineralization], in Mesenchymal Stem Cells, Cells, Cultured (PMID 28975700)
- Dexamethasone promotes the reaction [C5 protein results in increased cell chemotaxis], in Monocytes, Cells, Cultured (PMID 7766432)
- Dexamethasone results in decreased cell chemotaxis, in Neutrophils (PMID 1659155)
- Mifepristone inhibits the reaction [Dexamethasone promotes the reaction [C5 protein results in increased cell chemotaxis]], in Monocytes, Cells, Cultured (PMID 7766432)
- Dexamethasone affects cell cycle, in Lung, Fibroblasts (PMID 16510457)
- Dexamethasone results in decreased cell cycle, in Plasma Cells, Cell Line, Tumor (PMID 1806033)
- Dexamethasone results in decreased cell cycle, in Lung, Fibroblasts, Cells, Cultured (PMID 15266821)
- carfilzomib promotes the reaction [Dexamethasone results in increased cell death], in Bone Marrow, Plasma Cells, Cell Line (PMID 17591945)
- [Dexamethasone co-treated with (+)-JQ1 compound] results in increased cell death, in Blood, Cell Line, Tumor (PMID 23872705)
- [Dexamethasone co-treated with Melphalan] results in increased cell death, in Plasma Cells, Cell Line, Tumor (PMID 1806033)
- Dexamethasone promotes the reaction [(+)-JQ1 compound results in increased cell death], in Blood, Cell Line, Tumor (PMID 23872705)
- Dexamethasone results in increased cell death (PMID 19855186)
- Dexamethasone results in increased cell death, in Bone Marrow, Plasma Cells, Cell Line (PMID 17591945)
- Dexamethasone results in increased cell death, in Blood, Cell Line, Tumor (PMID 22471522)
- IL6 protein inhibits the reaction [Dexamethasone results in increased cell death], in Blood, Cell Line, Tumor (PMID 22471522)
- [Dexamethasone co-treated with 8-Bromo Cyclic Adenosine Monophosphate co-treated with 1-Methyl-3-isobutylxanthine] results in increased cell differentiation, in Fetus, Lung, Epithelial Cells (PMID 16997883)
- Dexamethasone inhibits the reaction [[TNF protein co-treated with IL1B protein co-treated with Dinoprostone] results in increased cell differentiation], in Monocytes (PMID 10614771)
- Dexamethasone promotes the reaction [Tretinoin results in decreased cell differentiation], in HL-60 Cells (PMID 7909661)
- Dexamethasone results in increased cell differentiation, in Umbilical Cord, Hematopoietic Stem Cells (PMID 14632786)
- Dexamethasone results in increased cell differentiation, in Bone Marrow, Mesenchymal Stem Cells (PMID 17690025)
- Dexamethasone results in decreased cell migration, in Placenta, Trophoblasts, Cell Line, Spheroids, Cellular (PMID 31471547)
- [acetyl methyl tetramethyl tetralin co-treated with Biotin co-treated with Pantothenic Acid co-treated with Dexamethasone co-treated with INS1 protein co-treated with 1-Methyl-3-isobutylxanthine co-treated with Thyroxine co-treated with TF protein] results in increased cell population proliferation, in Adipocytes, Cells, Cultured (PMID 34323617)
- Dexamethasone affects cell population proliferation, in Retinal Pigment Epithelium, Cell Line (PMID 11831116)
- [Dexamethasone co-treated with Fluorouracil] affects cell population proliferation, in Retinal Pigment Epithelium, Cell Line (PMID 11831116)
- [Dexamethasone co-treated with Melphalan] results in decreased cell population proliferation, in Plasma Cells, Cell Line, Tumor (PMID 1806033)
- Dexamethasone inhibits the reaction [Allergens results in increased cell population proliferation], in T-Lymphocytes, Cells, Cultured (PMID 2547564)
- Dexamethasone inhibits the reaction [Allergens results in increased cell population proliferation], in Blood, T-Lymphocytes (PMID 7621058)
- Dexamethasone inhibits the reaction [CD28 protein results in increased cell population proliferation], in CD4-Positive T-Lymphocytes (PMID 20363256)
- Dexamethasone inhibits the reaction [EGF protein results in increased cell population proliferation], in Stomach, Epithelial Cells, Cell Line (PMID 17077316)
- Dexamethasone inhibits the reaction [IL2 protein results in increased cell population proliferation], in T-Lymphocytes, Cells, Cultured (PMID 2547564, 8206753)
- Dexamethasone inhibits the reaction [Suramin results in decreased cell population proliferation], in Lymphoid Tissue, Cell Line, Tumor (PMID 7549842)
- Dexamethasone inhibits the reaction [Suramin results in decreased cell population proliferation], in Plasma Cells, Cell Line, Tumor (PMID 7549842)
- Dexamethasone inhibits the reaction [TNF results in increased cell population proliferation], in Eosinophils (PMID 11040338)
- Dexamethasone promotes the reaction [(+)-JQ1 compound results in decreased cell population proliferation], in Myeloid Cells, Tumor Cells, Cultured (PMID 23872705)
- Dexamethasone results in decreased cell population proliferation, in Lung, Fibroblasts, Cells, Cultured (PMID 15266821)
- Dexamethasone results in decreased cell population proliferation, in Lymphoid Tissue, Cell Line, Tumor (PMID 7549842)
- Dexamethasone results in decreased cell population proliferation, in Plasma Cells, Cell Line, Tumor (PMID 7549842)
- Dexamethasone results in decreased cell population proliferation, in T-Lymphocytes, Cells, Cultured (PMID 9580644)
- Dexamethasone results in decreased cell population proliferation, in T-Lymphocytes (PMID 10690878)
- Dexamethasone results in decreased cell population proliferation, in Prostate, Cell Line, Tumor (PMID 12539583, 18097517)
- Dexamethasone results in decreased cell population proliferation, in Heart, Arteries, Myocytes, Smooth Muscle, Cells, Cultured (PMID 20922465)
- Dexamethasone results in decreased cell population proliferation, in Blood, Cell Line, Tumor (PMID 24930440)
- Dexamethasone results in decreased cell population proliferation, in Ovary, Cell Line, Tumor (PMID 8157359)
- Dexamethasone results in decreased cell population proliferation, in Hepatocytes, Cell Line (PMID 33359579)
- Dexamethasone results in increased cell population proliferation, in Umbilical Cord, Hematopoietic Stem Cells (PMID 14632786)
- Dexamethasone results in increased cell population proliferation, in Blood, T-Lymphocytes, Cells, Cultured (PMID 16045733)
- Dexamethasone results in increased cell population proliferation, in Lung, Cell Line, Tumor (PMID 16239108)
- Dexamethasone results in increased cell population proliferation, in Respiratory System, Epithelial Cells, Cell Line, Transformed (PMID 16239108)
- Dexamethasone results in increased cell population proliferation, in Intervertebral Disc, Cells, Cultured (PMID 21351055)
- HSD11B1 affects the reaction [Dexamethasone results in decreased cell population proliferation], in Heart, Arteries, Myocytes, Smooth Muscle, Cells, Cultured (PMID 20922465)
- IL10 protein promotes the reaction [Dexamethasone results in decreased cell population proliferation], in T-Lymphocytes, Cells, Cultured (PMID 9580644)
- IL2 protein inhibits the reaction [TGFB1 protein promotes the reaction [Dexamethasone results in decreased cell population proliferation]], in T-Lymphocytes, Cells, Cultured (PMID 9580644)
- IL4 protein inhibits the reaction [TGFB1 protein promotes the reaction [Dexamethasone results in decreased cell population proliferation]], in T-Lymphocytes, Cells, Cultured (PMID 9580644)
- Mifepristone inhibits the reaction [Dexamethasone results in decreased cell population proliferation], in CD4-Positive T-Lymphocytes (PMID 20363256)
- TGFB1 protein promotes the reaction [Dexamethasone results in decreased cell population proliferation], in T-Lymphocytes, Cells, Cultured (PMID 9580644)
- Dexamethasone affects cellular component organization, in Bone and Bones, Cell Line, Tumor (PMID 35483669)
- [acetyl methyl tetramethyl tetralin co-treated with Biotin co-treated with Pantothenic Acid co-treated with Dexamethasone co-treated with INS1 protein co-treated with 1-Methyl-3-isobutylxanthine co-treated with Thyroxine co-treated with TF protein] affects cellular lipid metabolic process, in Adipocytes, Cells, Cultured (PMID 34323617)
- [[acetyl methyl tetramethyl tetralin co-treated with Biotin co-treated with Pantothenic Acid co-treated with Dexamethasone co-treated with INS1 protein co-treated with 1-Methyl-3-isobutylxanthine co-treated with Thyroxine co-treated with TF protein] affects cellular lipid metabolic process] which results in increased abundance of Lipids, in Adipocytes, Cells, Cultured (PMID 34323617)
- [quinoxyfen co-treated with Biotin co-treated with Pantothenic Acid co-treated with Dexamethasone co-treated with INS1 protein co-treated with 1-Methyl-3-isobutylxanthine co-treated with Thyroxine co-treated with TF protein] affects cellular lipid metabolic process, in Adipocytes, Cells, Cultured (PMID 34323617)
- [[quinoxyfen co-treated with Biotin co-treated with Pantothenic Acid co-treated with Dexamethasone co-treated with INS1 protein co-treated with 1-Methyl-3-isobutylxanthine co-treated with Thyroxine co-treated with TF protein] affects cellular lipid metabolic process] which results in increased abundance of Lipids, in Adipocytes, Cells, Cultured (PMID 34323617)
